# TSC1 mutation
KEGG variant 7248v1, Homo sapiens
Type: Loss of function
Gene: TSC1  TSC complex subunit 1

## Variations
* mutations; OmimVar: 605284

## Networks
* mTOR signaling (nt06522)

## Diseases
* Lymphangioleiomyomatosis (H00896)
* Tuberous sclerosis complex (H00915)
* Focal cortical dysplasia of Taylor (H01251)

## References
* Sato T et al. Mutation analysis of the TSC1 and TSC2 genes in Japanese patients with pulmonary lymphangioleiomyomatosis. J Hum Genet 47:20-8 (2002) doi:10.1007/s10038-002-8651-8
* Langkau N et al. TSC1 and TSC2 mutations in tuberous sclerosis, the associated phenotypes and a model to explain observed TSC1/ TSC2 frequency ratios. Eur J Pediatr 161:393-402 (2002) doi:10.1007/s00431-001-0903-7
* Lugnier C et al. Hamartin variants that are frequent in focal dysplasias and cortical tubers have reduced tuberin binding and aberrant subcellular distribution in vitro. J Neuropathol Exp Neurol 68:1136-46 (2009) doi:10.1097/NEN.0b013e3181b9a699
